Text mining of the figure suggests these Homo sapiens genes: CLOCK, BMAL1, EIF4E, JUNB, PER1
Text mining of the figure suggests these Mus musculus genes: Clock, Bmal1, Eif4e, Junb, Per1

Caption: Schematic overview of MAPK-regulated processes that are thought to couple light to the SCN clock during the early night. Photic input from the RHT drives the release of the excitatory amino acid glutamate and the neuropeptide PACAP. Postsynaptic receptors trigger actuation of the MAPK signaling cassette, ultimately leading to the phosphoactivation of the effector kinase ERK. Two principal ERK-mediated signaling events are depicted: activation of MSK and the mTORC1 signaling complex. A potential signaling pathway from ERK to CLOCK (CLK) is also depicted (). Signaling through MSK leads to activation of transcription factors such as CREB (), which in turn drives the induction of early response genes, including c-fos and the clock gene Period1, and potentially Period2 (). CREB also stimulates the expression of the microRNA miR-132, which works through an as yet unidentified mechanism to limit the resetting effects of light (). ERK-dependent activation of mTORC1 causes phosphorylation-dependent activation of a p70 S6K/S6 signaling cassette, which stimulates TOP mRNA translation, and a 4E-BP1 and eEF1A signaling cassette, which increases CAP-dependent translation. These two arms of the mTOR pathway work in conjunction to enhance the rate of mRNA processivity. With respect to clock entrainment, we posit that the ERK-dependent transcription (via MSK/CREB) and ERK-dependent translation facilitation (via the mTOR pathway) lead to a robust induction of the PERIOD protein expression. As a state variable of the clock (), the induction of PERIOD leads to a rapid resetting of the molecular oscillator.
Paper: Mammalian Target of Rapamycin Signaling Modulates Photic Entrainment of the Suprachiasmatic Circadian Clock. Ruifeng Cao, et al. J Neurosci. 2010 May 5;30(18):6302-6314. PMC2896874, F11
Pathway figure: Schematic overview of MAPK-regulated processes that are thought to couple light to the SCN clock during the early night
